EC 1.1.99.29: pyranose dehydrogenase (acceptor) (BRENDA) (part 4 of 5)
Reaction: a pyranose + acceptor = a pyranos-2-ulose (or a pyranos-3-ulose or a pyranos-2,3-diulose) + reduced acceptor
Temperature optimum in Agaricus bisporus: 25 °C (assay at) [Volc 1997]; 30 °C (assay at) [Volc 1998, Volc 2000]; 49 °C [Gonaus 2016]
pI in Agaricus bisporus: 4.2 (analytical isoelectric focusing) [Volc 1997]
pH stability in Agaricus bisporus: 6-7.5 (after 30 min at 50°C and standard assay pH (7.5) about 10% of initial recombinant enzyme activity is left while at pH 6.0 more than 90% remains active) [Gonaus 2016]
Stability in Agaricus bisporus: freezing in 50 mM sodium phosphate, 2.4 mg/ml, results in 90% loss of activity [Volc 1997]
Storage in Agaricus bisporus: 4°C, purified enzyme, 100 mM sodium phosphate, pH 6, 7, 8 or 9, 100 days, stable [Volc 1997]; 25°C, 100 mM Britton Robinson buffer from pH 4.0-8.0, 1 week, no loss of activity [Gonaus 2016]
Cloning in Agaricus bisporus: expressed in Pichia pastoris [Gonaus 2016]
Purification in Agaricus bisporus: 68.3fold [Volc 1997]; phenyl Sepharose column chromatography and DEAE-Sepharose column chromatography [Gonaus 2016]
Application in Agaricus bisporus: synthesis (possible use in the preparation of rare di- and tricarbonyl sugar derivatives) [Volc 2000]; analysis (pyranose dehydrogenase is a promising candidate for enzymatic sensors of various sugars) [Peterbauer 2020]; biofuel production (pyranose dehydrogenase is a promising candidate for the anodic reaction in enzymatic biofuel cells powered by carbohydrate mixtures) [Peterbauer 2020]; synthesis (pyranose dehydrogenase is a promising candidate for the production of di- and tri-carbonyl sugar derivatives as chiral intermediates for the synthesis of rare sugars, novel drugs and fine chemicals) [Peterbauer 2020]
Names used in Agaricus bisporus: dehydrogenase, pyranose 2/3- [Volc 1997]; pyranose 2-dehydrogenase [Volc 1997]; pyranose 2/3-dehydrogenase [Volc 1997]; pyranose 3-dehydrogenase [Volc 1997]; pyranose:quinone acceptor 2-oxidoreductase [Volc 1997]; pyranose dehydrogenase [Peterbauer 2009]; pyranose:acceptor oxidoreductase [Peterbauer 2009]; PDH [Gonaus 2016, Peterbauer 2020, Karppi 2020]; AbPDH1 [Karppi 2020]

Protein in Agaricus xanthodermus: pdh1 (Q3L1D2) [Tasca 2007, Kujawa 2007, Peterbauer 2009, Peterbauer 2010]; pdh1 (V5NC32) [Staudigl 2013, Peterbauer 2020]
Natural substrates and products in Agaricus xanthodermus: 2,3-didehydro-D-glucose + 1,4-benzoquinone -> 3-dehydro-D-glucose + hydroquinone [Peterbauer 2010]; 2-dehydro-D-xylose + 1,4-benzoquinone -> 2,3-didehydro-D-xylose + hydroquinone [Peterbauer 2010]; a pyranoside + acceptor -> a 3-dehydropyranoside + reduced acceptor [Peterbauer 2010]; D-glucose + 1,4-benzoquinone -> 2,3-didehydro-D-glucose + hydroquinone [Peterbauer 2010]; D-glucose + ferricenium ion -> 3-dehydro-D-glucose + ferrocene [Peterbauer 2010]; D-xylose + 1,4-benzoquinone -> 2-dehydro-D-xylose + hydroquinone [Peterbauer 2010]; lactose + acceptor -> lactobiono-1,5-lactone + 2-dehydrolactose + 2,3-didehydrolactose + reduced acceptor [Peterbauer 2010]; pyranose + acceptor -> 2,3-didehydropyranose + reduced acceptor [Peterbauer 2010]; pyranose + acceptor -> 2-dehydropyranose + reduced acceptor [Peterbauer 2010]; pyranoside + acceptor -> 3,4-didehydropyranoside + reduced acceptor [Peterbauer 2010]
Substrates and products in Agaricus xanthodermus: D-glucose + acceptor -> 3-dehydro-D-glucose + reduced acceptor [Tasca 2007]; aldopyranose + 3,5-di-tert-butyl-1,2-benzoquinone -> 2-aldoketose + reduced 3,5-di-tert-butyl-1,2-benzoquinone [Kujawa 2007]; beta-lactose + ferricenium hexafluorophosphate -> ? [Kujawa 2007]; D-arabinose + ferricenium hexafluorophosphate -> ? [Kujawa 2007]; D-galactose + benzoquinone -> 2,3-didehydro-D-galactose + hydroquinone (product: two main reaction products) [Kujawa 2007]; D-galactose + benzoquinone -> 2-dehydro-D-galactose + hydroquinone (product: two main reaction products) [Kujawa 2007]; D-glucose + 2,6-dichloroindophenol -> ? [Kujawa 2007]; D-glucose + 2-(hydroxymethyl)-6-methoxy-1,4-benzoquinone -> ? [Kujawa 2007]; D-glucose + 2-chloro-1,4-benzoquinone -> ? [Kujawa 2007]; D-glucose + 3,5-di-t-butyl-1,2-benzoquinone -> ? [Kujawa 2007]; D-glucose + 3-ethylbenzthiazolin-6-sulfonic acid cation radical -> ? [Kujawa 2007]; D-glucose + benzoquinone -> 2,3-didehydro-D-glucose + hydroquinone (3-oxo-D-glucose, 1-alpha-3-dehydro-d-glucopyranose, 1-beta-3-dehydro-d-glucopyranose, 1-alpha-3-dehydro-d-glucopyranose hydrate, 1-beta-3-dehydro-d-glucopyranose hydrate, 2-dehydro-d-glucose, 1-alpha-2,3-bis-dehydro-d-glucopyranose bis-hydrate as minor reaction products) [Kujawa 2007]; D-glucose + CuSO4 -> ? [Kujawa 2007]; D-glucose + dimethylaminomethyl-ferricenium -> ? [Kujawa 2007]; D-glucose + Fe3+ -> 3-dehydro-D-glucose + Fe2+ + H+ [Kujawa 2007]; D-glucose + ferricyanide -> ? [Kujawa 2007]; D-glucose + methyl-1,4-benzoquinone -> ? [Kujawa 2007]; D-glucose + tetrachloro-1,4-benzoquinone -> ? [Kujawa 2007]; D-glucose + tetrafluoro-1,4-benzoquinone -> ? [Kujawa 2007]; D-maltose + ferricenium hexafluorophosphate -> ? [Kujawa 2007]; D-maltotriose + ferricenium hexafluorophosphate -> ? [Kujawa 2007]; D-xylose + ferricenium hexafluorophosphate -> ? [Kujawa 2007]; gentiobiose + ferricenium hexafluorophosphate -> ? [Kujawa 2007]; 2-dehydrolactose + acceptor -> 2,3-didehydrolactose + reduced acceptor [Peterbauer 2009]; a pyranoside + acceptor -> a 3,4-didehydropyranoside + reduced acceptor [Peterbauer 2009]; a pyranoside + acceptor -> a 3-dehydropyranoside + reduced acceptor [Peterbauer 2009]; lactose + acceptor -> 2-dehydrolactose + reduced acceptor [Peterbauer 2009]; lactose + acceptor -> lactobiono-1,5-lactone + reduced acceptor [Peterbauer 2009]; pyranose + acceptor -> 2,3-didehydropyranose + reduced acceptor [Peterbauer 2009]; pyranose + acceptor -> 2-dehydropyranose + reduced acceptor [Peterbauer 2009]
Substrates and products in Agaricus xanthodermus: pyranose + acceptor -> 3-dehydropyranose + reduced acceptor [Peterbauer 2009]; D-galactose + ferrocenium ion -> 2-dehydro-D-galactose + ferrocene [Staudigl 2013]; D-glucose + 1,4-benzoquinone -> 2-dehydro-D-glucose + ? [Staudigl 2013]; D-glucose + 2,6-dichlorophenolindophenol -> 2-dehydro-D-glucose + reduced 2,6-dichlorophenolindophenol [Staudigl 2013]; D-glucose + ferrocenium ion -> 2-dehydro-D-glucose + ferrocene [Staudigl 2013]; D-xylose + ferrocenium ion -> 2-dehydro-D-xylose + ferrocene [Staudigl 2013]; L-arabinose + ferrocenium ion -> 2-dehydro-L-arabinose + ferrocene [Staudigl 2013]; lactose + ferrocenium ion -> ? + ferrocene (the enzyme converts lactose to nearly 100%, producing 69% lactobionic acid and 31% 2-dehydrolactose) [Staudigl 2013]
Cofactors in Agaricus xanthodermus: FAD (covalent type of flavin-polypeptide linkage, no release by treatment with 5% trichloric acid and heating) [Kujawa 2007]; FAD [Peterbauer 2009, Staudigl 2013]; FAD (flavoprotein) [Peterbauer 2020]
KM in Agaricus xanthodermus: 0.44 mM for D-glucose (at 0.1 M ethanolamine buffer at pH 9.4) [Tasca 2007]; 0.0017 mM for 3-ethylbenzthiazolin-6-sulfonic acid cation radical (at 30°C with 25 mM glucose as substrate) [Kujawa 2007]; 0.02 mM for 3,5-di-t-butyl-1,2-benzoquinone (at 30°C with 25 mM glucose as susbtrate) [Kujawa 2007]; 0.05 mM for 2,6-dichloroindophenol (at 30°C with 25 mM glucose as substrate) [Kujawa 2007]; 0.12 mM for ferricenium hexafluorophosphate (at 30°C with 25 mM glucose as susbtrate) [Kujawa 2007]; 0.12 mM for 2-methylcyclohexa-2,5-diene-1,4-dione (at 30°C with 25 mM glucose as susbtrate) [Kujawa 2007]; 0.18 mM for 2-(hydroxymethyl)-6-methoxy-1,4-benzoquinone (at 30°C with 25 mM glucose as susbtrate) [Kujawa 2007]; 0.28 mM for tetrachloro-1,4-benzoquinone (at 30°C with 25 mM glucose as susbtrate) [Kujawa 2007]; 0.33 mM for ferricyanide (at 30°C with 25 mM glucose as susbtrate) [Kujawa 2007]; 0.39 mM for tetrafluoro-1,4-benzoquinone (at 30°C with 25 mM glucose as susbtrate) [Kujawa 2007]; 0.42 mM for dimethylaminomethyl-ferricenium (at 30°C with 25 mM glucose as susbtrate) [Kujawa 2007]; 0.78 mM for D-glucose (at 30°C with 0.4 mM ferricenium as electron acceptor) [Kujawa 2007]; 0.95 mM for CuSO4 (at 30°C with 25 mM glucose as susbtrate) [Kujawa 2007]; 1.1 mM for 1,4-benzoquinone (at 30°C with 25 mM glucose as susbtrate) [Kujawa 2007]; 1.6 mM for 2-chloro-1,4-benzoquinone (at 30°C with 25 mM glucose as susbtrate) [Kujawa 2007]; 11 mM for D-galactose (at 30°C with 0.4 mM ferricenium as electron acceptor) [Kujawa 2007]; 12 mM for D-maltose (at 30°C with 0.4 mM ferricenium as electron acceptor) [Kujawa 2007]; 17 mM for D-arabinose (at 30°C with 0.4 mM ferricenium as electron acceptor) [Kujawa 2007]; 17 mM for gentiobiose (at 30°C with 0.4 mM ferricenium as electron acceptor) [Kujawa 2007]; 25 mM for D-xylose (at 30°C with 0.4 mM ferricenium as electron acceptor) [Kujawa 2007]; 100 mM for D-maltotriose (at 30°C with 0.4 mM ferricenium as electron acceptor) [Kujawa 2007]; 120 mM for beta-lactose (at 30°C with 0.4 mM ferricenium as electron acceptor) [Kujawa 2007]; 0.03 mM for ferrocenium ion (with D-glucose as cosubstrate, at pH 8.5 and 30°C) [Staudigl 2013]; 0.09 mM for 2,6-dichlorophenolindophenol (with D-glucose as cosubstrate, at pH 4.0 and 30°C) [Staudigl 2013]; 0.49 mM for D-glucose (with ferrocenium ion as cosubstrate, at pH 7.5 and 30°C) [Staudigl 2013]; 1.44 mM for D-xylose (with ferrocenium ion as cosubstrate, at pH 7.5 and 30°C) [Staudigl 2013]
KM in Agaricus xanthodermus: 3.25 mM for 1,4-benzoquinone (with D-glucose as cosubstrate, at pH 4.0 and 30°C) [Staudigl 2013]; 4.16 mM for L-arabinose (with ferrocenium ion as cosubstrate, at pH 7.5 and 30°C) [Staudigl 2013]; 74.99 mM for D-galactose (with ferrocenium ion as cosubstrate, at pH 7.5 and 30°C) [Staudigl 2013]; 293.8 mM for lactose (with ferrocenium ion as cosubstrate, at pH 7.5 and 30°C) [Staudigl 2013]
kcat in Agaricus xanthodermus: 7.65 s-1 for 2,6-dichlorophenolindophenol (with D-glucose as cosubstrate, at pH 4.0 and 30°C) [Staudigl 2013]; 12.89 s-1 for 1,4-benzoquinone (with D-glucose as cosubstrate, at pH 4.0 and 30°C) [Staudigl 2013]; 13.02 s-1 for D-glucose (with ferrocenium ion as cosubstrate, at pH 7.5 and 30°C) [Staudigl 2013]; 22.07 s-1 for ferrocenium ion (with D-glucose as cosubstrate, at pH 8.5 and 30°C) [Staudigl 2013]; 22.9 s-1 for L-arabinose (with ferrocenium ion as cosubstrate, at pH 7.5 and 30°C) [Staudigl 2013]; 24.65 s-1 for lactose (with ferrocenium ion as cosubstrate, at pH 7.5 and 30°C) [Staudigl 2013]; 24.77 s-1 for D-galactose (with ferrocenium ion as cosubstrate, at pH 7.5 and 30°C) [Staudigl 2013]; 29.16 s-1 for D-xylose (with ferrocenium ion as cosubstrate, at pH 7.5 and 30°C) [Staudigl 2013]
kcat/KM in Agaricus xanthodermus: 0.1 mM-1 s-1 for lactose (with ferrocenium ion as cosubstrate, at pH 7.5 and 30°C) [Staudigl 2013]; 4 mM-1 s-1 for 1,4-benzoquinone (with D-glucose as cosubstrate, at pH 4.0 and 30°C) [Staudigl 2013]; 5 mM-1 s-1 for D-galactose (with ferrocenium ion as cosubstrate, at pH 7.5 and 30°C) [Staudigl 2013]; 5.5 mM-1 s-1 for L-arabinose (with ferrocenium ion as cosubstrate, at pH 7.5 and 30°C) [Staudigl 2013]; 20.3 mM-1 s-1 for D-xylose (with ferrocenium ion as cosubstrate, at pH 7.5 and 30°C) [Staudigl 2013]; 26.6 mM-1 s-1 for D-glucose (with ferrocenium ion as cosubstrate, at pH 7.5 and 30°C) [Staudigl 2013]; 85 mM-1 s-1 for 2,6-dichlorophenolindophenol (with D-glucose as cosubstrate, at pH 4.0 and 30°C) [Staudigl 2013]; 735.7 mM-1 s-1 for ferrocenium ion (with D-glucose as cosubstrate, at pH 8.5 and 30°C) [Staudigl 2013]
Function in Agaricus xanthodermus: evolution (production of PDH is limited to the family of Agaricaceae) [Peterbauer 2020]
Localisation in Agaricus xanthodermus: extracellular [Tasca 2007, Kujawa 2007, Peterbauer 2010]
Post-translational modification in Agaricus xanthodermus: glycoprotein (carbohydrate content of 5%) [Kujawa 2007]; glycoprotein [Peterbauer 2009, Peterbauer 2010, Staudigl 2013]; glycoprotein (secretory glycosylated) [Peterbauer 2020]
Subunits in Agaricus xanthodermus: monomer (gel filtration) [Kujawa 2007]; monomer [Peterbauer 2009, Peterbauer 2020]; monomer (1 * 75000) [Peterbauer 2010]; monomer (1 * 75000, SDS-PAGE) [Staudigl 2013]; monomer (1 * 62300, calculated from amino acid sequence) [Staudigl 2013]
Molecular weight in Agaricus xanthodermus: 65400 Da (SDS-PAGE, gel filtration, MALDI MS) [Kujawa 2007]; 75000 Da (1 * 75000) [Peterbauer 2010]; 62300 Da [Staudigl 2013]; 75000 Da (1 * 75000, SDS-PAGE) [Staudigl 2013]
pH optimum in Agaricus xanthodermus: 9 (in 0.1 M ethanolamine buffer, applied potential + 300 mV vs. Ag-AgCl, 1 mM glucose, flow rate 1.0 mL/min) [Tasca 2007]; 2.5 (for glucose and 1,4-benzoquinone as substrates) [Kujawa 2007]; 8 (for glucose and 1,4-benzoquinone as substrates) [Kujawa 2007]; 8.5 (for glucose and ferricenium hexafluorophosphate as substrates) [Kujawa 2007]; 5 (using 1,4-benzoquinone as cosubstrate) [Staudigl 2013]; 8 (using ferrocenium ion as cosubstrate) [Staudigl 2013]
pH range in Agaricus xanthodermus: 8-10 (in 0.1 M ethanolamine buffer, applied potential + 300 mV vs. Ag-AgCl, 1 mM glucose, flow rate 1.0 mL/min) [Tasca 2007]; 2-10 (depending on the electron acceptor and with D-glucose as the electron donor, has 2 pH optima for some substrates) [Kujawa 2007]
Temperature optimum in Agaricus xanthodermus: 75 °C [Kujawa 2007]
pI in Agaricus xanthodermus: 4.2 (isoelectric focusing, five isoforms) [Kujawa 2007]
pH stability in Agaricus xanthodermus: 4.7-7.7 (in potassium phosphate buffer, half life of 126 days at pH 7.7) [Kujawa 2007]
Storage in Agaricus xanthodermus: several month at 4°, pH 6.5 in potassium phosphate buffer [Kujawa 2007]
Cloning in Agaricus xanthodermus: expressed in Pichia pastoris [Staudigl 2013]
Purification in Agaricus xanthodermus: using ammonium sulfate fractionation, ion-exchange and hydrophobic interaction chromatography [Tasca 2007]; using ammonium sulfate fractionation and ion-exchange and hydrophobic interaction chromatography [Kujawa 2007]; phenyl Sepharose column chromatography, phenyl source column chromatography, DEAE Sepharose chromatography and gel filtration [Staudigl 2013]
Application in Agaricus xanthodermus: biotechnology (PDH could be a very interesting alternative to pyranose oxidase for applications in biotechnology or biofuel cells, electrical wiring of the enzyme bound to graphite rod electrodes is studied) [Tasca 2007]; degradation (lignocellulose degradation) [Kujawa 2007]; analysis (pyranose dehydrogenase is a promising candidate for enzymatic sensors of various sugars) [Peterbauer 2020]; biofuel production (pyranose dehydrogenase is a promising candidate for the anodic reaction in enzymatic biofuel cells powered by carbohydrate mixtures) [Peterbauer 2020]; synthesis (pyranose dehydrogenase is a promising candidate for the production of di- and tri-carbonyl sugar derivatives as chiral intermediates for the synthesis of rare sugars, novel drugs and fine chemicals) [Peterbauer 2020]
Names used in Agaricus xanthodermus: PDH AX [Tasca 2007]; pyranose dehydrogenase [Tasca 2007, Kujawa 2007, Peterbauer 2009]; pyranose:acceptor oxidoreductase [Tasca 2007, Kujawa 2007, Peterbauer 2009, Peterbauer 2010]; PDH [Kujawa 2007, Peterbauer 2010, Staudigl 2013, Peterbauer 2020]

Protein in Chlorophyllum rhacodes: studied in [Volc 2001, Peterbauer 2009, Peterbauer 2010, Peterbauer 2020]
Natural substrates and products in Chlorophyllum rhacodes: 2,3-didehydro-D-glucose + 1,4-benzoquinone -> 3-dehydro-D-glucose + hydroquinone [Peterbauer 2010]; 2-dehydro-D-xylose + 1,4-benzoquinone -> 2,3-didehydro-D-xylose + hydroquinone [Peterbauer 2010]; a pyranoside + acceptor -> a 3-dehydropyranoside (or 3,4-didehydropyranoside) + reduced acceptor [Peterbauer 2010]; D-glucose + 1,4-benzoquinone -> 2,3-didehydro-D-glucose + hydroquinone [Peterbauer 2010]; D-glucose + ferricenium ion -> 3-dehydro-D-glucose + ferrocene [Peterbauer 2010]; D-xylose + 1,4-benzoquinone -> 2-dehydro-D-xylose + hydroquinone [Peterbauer 2010]; lactose + acceptor -> lactobiono-1,5-lactone + 2-dehydrolactose + 2,3-didehydrolactose + reduced acceptor [Peterbauer 2010]; pyranose + acceptor -> 2,3-didehydropyranose + reduced acceptor [Peterbauer 2010]; pyranose + acceptor -> 2-dehydropyranose + reduced acceptor [Peterbauer 2010]; pyranose + acceptor -> 3-dehydropyranose + reduced acceptor [Peterbauer 2010]
Substrates and products in Chlorophyllum rhacodes: 2-deoxy-D-glucose + 1,4-benzoquinone -> ? (49% of the activity with D-glucose) [Volc 2001]; 2-deoxy-D-glucose + ferricenium ion -> ? (21% of the activity with D-glucose) [Volc 2001]; 3-dehydro-D-glucose + 1,4-benzoquinone -> 2,3-didehydro-D-glucose + hydroquinone [Volc 2001]; a pyranoside + acceptor -> a 3-dehydropyranoside (or 3,4-didehydropyranoside) + reduced acceptor [Volc 2001]; cellobiose + 1,4-benzoquinone -> ? (13% of the activity with D-glucose) [Volc 2001]; cellobiose + ferricenium ion -> ? (7% of the activity with D-glucose) [Volc 2001]; D-galactose + 1,4-benzoquinone -> ? (66% of the activity with D-glucose) [Volc 2001]; D-galactose + ferricenium ion -> ? (60% of the activity with D-glucose) [Volc 2001]; D-glucono-1,5-lactone + 1,4-benzoquinone -> ? (20% of the activity with D-glucose) [Volc 2001]; D-glucono-1,5-lactone + ferricenium ion -> ? (8% of the activity with D-glucose) [Volc 2001]; D-glucose + 1,4-benzoquinone -> 3-dehydro-D-glucose + hydroquinone (oxidizes D-glucose exclusively at C-3, D-glucose is the preferred electron donor susbtrate) [Volc 2001]; D-glucose + ferricenium ion -> 3-dehydro-D-glucose + ferrocene (oxidizes D-glucose exclusively at C-3, D-glucose is the preferred electron donor susbtrate) [Volc 2001]; D-lyxose + 1,4-benzoquinone -> ? (5% of the activity with D-glucose) [Volc 2001]; D-lyxose + ferricenium ion -> ? (5% of the activity with D-glucose) [Volc 2001]; D-mannose + 1,4-benzoquinone -> ? (32% of the activity with D-glucose) [Volc 2001]; D-mannose + ferricenium ion -> ? (26% of the activity with D-glucose) [Volc 2001]; D-xylose + 1,4-benzoquinone -> ? (72% of the activity with D-glucose) [Volc 2001]; D-xylose + ferricenium ion -> ? (81% of the activity with D-glucose) [Volc 2001]; L-arabinose + 1,4-benzoquinone -> ? (54% of the activity with D-glucose) [Volc 2001]; L-arabinose + ferricenium ion -> ? (72% of the activity with D-glucose) [Volc 2001]; L-glucose + ferricenium ion -> ? (11% of the activity with D-glucose) [Volc 2001]; maltose + 1,4-benzoquinone -> ? (64% of the activity with D-glucose) [Volc 2001]; maltose + ferricenium ion -> ? (45% of the activity with D-glucose) [Volc 2001]; maltotriose + 1,4-benzoquinone -> ? (21% of the activity with D-glucose) [Volc 2001]; maltotriose + ferricenium ion -> ? (14% of the activity with D-glucose) [Volc 2001]; methyl-alpha-D-galactopyranoside + 1,4-benzoquinone -> ? (11% of the activity with D-glucose) [Volc 2001]; methyl-alpha-D-galactopyranoside + ferricenium ion -> ? (8% of the activity with D-glucose) [Volc 2001]
Substrates and products in Chlorophyllum rhacodes: methyl-alpha-D-glucopyranoside + 1,4-benzoquinone -> ? (141% of the activity with D-glucose) [Volc 2001]; methyl-alpha-D-glucopyranoside + ferricenium ion -> ? (143% of the activity with D-glucose) [Volc 2001]; methyl-beta-D-glucopyranoside + 1,4-benzoquinone -> ? (30% of the activity with D-glucose) [Volc 2001]; methyl-beta-D-glucopyranoside + ferricenium ion -> ? (17% of the activity with D-glucose) [Volc 2001]; broad selectivity for sugar substrates, O2 does not act as oxidant, not: D-allose, D-altrose, D-arabinose, D-ribose, D-fructose, L-sorbose, lactose, D-arabinitol, dulcitol, D-mannitol [Volc 2001]; pyranose + acceptor -> 2-dehydropyranose (or 3-dehydropyranose or 2,3-didehydropyranose) + reduced acceptor [Volc 2001]; sucrose + 1,4-benzoquinone -> ? (9% of the activity with D-glucose) [Volc 2001]; sucrose + ferricenium ion -> ? (6% of the activity with D-glucose) [Volc 2001]; trehalose + 1,4-benzoquinone -> ? (7% of the activity with D-glucose) [Volc 2001]; trehalose + ferricenium ion -> ? (8% of the activity with D-glucose) [Volc 2001]; a pyranoside + acceptor -> a 3,4-didehydropyranoside + reduced acceptor [Peterbauer 2009]; a pyranoside + acceptor -> a 3-dehydropyranoside + reduced acceptor [Peterbauer 2009]; D-glucose + 2 1,4-benzoquinone -> 2,3-didehydro-D-glucose + 2 hydroquinone [Peterbauer 2009]; pyranose + acceptor -> 2,3-didehydropyranose + reduced acceptor [Peterbauer 2009]; pyranose + acceptor -> 2-dehydropyranose + reduced acceptor [Peterbauer 2009]; pyranose + acceptor -> 3-dehydropyranose + reduced acceptor [Peterbauer 2009]
Cofactors in Chlorophyllum rhacodes: FAD (functions as the cofactor) [Volc 2001]; flavin (flavoprotein, FAD as cofactor) [Volc 2001]; FAD [Peterbauer 2009]; FAD (flavoprotein) [Peterbauer 2020]
KM in Chlorophyllum rhacodes: 1.82 mM for D-glucose (25°C, ferricenium ion as electron acceptor) [Volc 2001]; 24 mM for L-arabinose (25°C, ferricenium ion as electron acceptor) [Volc 2001]; 29.2 mM for D-xylose (25°C, ferricenium ion as electron acceptor) [Volc 2001]; 29.8 mM for D-galactose (25°C, ferricenium ion as electron acceptor) [Volc 2001]
Specific activity in Chlorophyllum rhacodes: 67 µmol/min/mg (25°C, D-glucose and ferricenium ion as substrates) [Volc 2001]
Function in Chlorophyllum rhacodes: evolution (production of PDH is limited to the family of Agaricaceae) [Peterbauer 2020]
Localisation in Chlorophyllum rhacodes: extracellular (active extracellular secretion of PDH) [Volc 2001]; extracellular [Peterbauer 2010]
Source tissue in Chlorophyllum rhacodes: mycelium [Volc 2001]
Post-translational modification in Chlorophyllum rhacodes: glycoprotein (heavily glycosylated, the sugar moiety of PDH comprises 17.3% of its total molecular mass) [Volc 2001]; glycoprotein [Peterbauer 2009, Peterbauer 2010]; glycoprotein (secretory glycosylated) [Peterbauer 2020]
Subunits in Chlorophyllum rhacodes: monomer (1 * 78000, SDS-PAGE) [Volc 2001]; monomer [Peterbauer 2009, Peterbauer 2020]; monomer (1 * 75000) [Peterbauer 2010]
Molecular weight in Chlorophyllum rhacodes: 76000 Da (gel filtration) [Volc 2001]; 78000 Da (1 * 78000, SDS-PAGE) [Volc 2001]; 75000 Da (1 * 75000) [Peterbauer 2010]
pH optimum in Chlorophyllum rhacodes: 3.5 (50 mM sodium citrate buffer, 1,4-benzoquinone as electron acceptor) [Volc 2001]; 9.5 (50 mM glycine buffer, ferricenium ion as electron acceptor) [Volc 2001]
Temperature optimum in Chlorophyllum rhacodes: 65 °C (ferricenium ion as electron acceptor) [Volc 2001]; 75 °C (1,4-benzoquinone as electron acceptor) [Volc 2001]
pI in Chlorophyllum rhacodes: 4.2 (isoelectric focusing) [Volc 2001]
Stability in Chlorophyllum rhacodes: repeated freezing and thawing, two cycles, in the absence of glycerol has no effect on PDH activity [Volc 2001]
Storage in Chlorophyllum rhacodes: 4°C, purified PDH, 20 mM sodium phosphate buffer, pH 7, 0.02% ProClin 300, 2 months, no loss of activity [Volc 2001]
Purification in Chlorophyllum rhacodes: 46fold [Volc 2001]
Application in Chlorophyllum rhacodes: analysis (pyranose dehydrogenase is a promising candidate for enzymatic sensors of various sugars) [Peterbauer 2020]; biofuel production (pyranose dehydrogenase is a promising candidate for the anodic reaction in enzymatic biofuel cells powered by carbohydrate mixtures) [Peterbauer 2020]; synthesis (pyranose dehydrogenase is a promising candidate for the production of di- and tri-carbonyl sugar derivatives as chiral intermediates for the synthesis of rare sugars, novel drugs and fine chemicals) [Peterbauer 2020]
Names used in Chlorophyllum rhacodes: pyranose dehydrogenase [Peterbauer 2009]; pyranose:acceptor oxidoreductase [Peterbauer 2009, Peterbauer 2010]; PDH [Peterbauer 2010, Peterbauer 2020]

Protein in Agaricus campestris: studied in [Peterbauer 2009]; pdh1 (V5NDL4) [Staudigl 2013, Peterbauer 2020]
Substrates and products in Agaricus campestris: D-galactose + ferrocenium ion -> 2-dehydro-D-galactose + ferrocene [Staudigl 2013]; D-glucose + 1,4-benzoquinone -> 2-dehydro-D-glucose + ? [Staudigl 2013]; D-glucose + 2,6-dichlorophenolindophenol -> 2-dehydro-D-glucose + reduced 2,6-dichlorophenolindophenol [Staudigl 2013]; D-glucose + ferrocenium ion -> 2-dehydro-D-glucose + ferrocene [Staudigl 2013]; D-xylose + ferrocenium ion -> 2-dehydro-D-xylose + ferrocene [Staudigl 2013]; L-arabinose + ferrocenium ion -> 2-dehydro-L-arabinose + ferrocene [Staudigl 2013]; lactose + ferrocenium ion -> ? + ferrocene (48% of the lactose is converted and yields 88% lactobionic acid and 12% 2-dehydrolactose) [Staudigl 2013]
Cofactors in Agaricus campestris: FAD [Peterbauer 2009, Staudigl 2013]; FAD (flavoprotein) [Peterbauer 2020]
KM in Agaricus campestris: 0.11 mM for 2,6-dichlorophenolindophenol (with D-glucose as cosubstrate, at pH 4.0 and 30°C) [Staudigl 2013]; 0.12 mM for 1,4-benzoquinone (with D-glucose as cosubstrate, at pH 4.0 and 30°C) [Staudigl 2013]; 0.35 mM for D-glucose (with ferrocenium ion as cosubstrate, at pH 7.5 and 30°C) [Staudigl 2013]; 1.19 mM for ferrocenium ion (with D-glucose as cosubstrate, at pH 8.5 and 30°C) [Staudigl 2013]; 4.19 mM for D-xylose (with ferrocenium ion as cosubstrate, at pH 7.5 and 30°C) [Staudigl 2013]; 4.23 mM for L-arabinose (with ferrocenium ion as cosubstrate, at pH 7.5 and 30°C) [Staudigl 2013]; 7.13 mM for D-galactose (with ferrocenium ion as cosubstrate, at pH 7.5 and 30°C) [Staudigl 2013]; 53.16 mM for lactose (with ferrocenium ion as cosubstrate, at pH 7.5 and 30°C) [Staudigl 2013]
kcat in Agaricus campestris: 3.05 s-1 for L-arabinose (with ferrocenium ion as cosubstrate, at pH 7.5 and 30°C) [Staudigl 2013]; 3.12 s-1 for lactose (with ferrocenium ion as cosubstrate, at pH 7.5 and 30°C) [Staudigl 2013]; 4.1 s-1 for D-glucose (with ferrocenium ion as cosubstrate, at pH 7.5 and 30°C) [Staudigl 2013]; 5.23 s-1 for D-galactose (with ferrocenium ion as cosubstrate, at pH 7.5 and 30°C) [Staudigl 2013]; 6.37 s-1 for D-xylose (with ferrocenium ion as cosubstrate, at pH 7.5 and 30°C) [Staudigl 2013]; 10.56 s-1 for 2,6-dichlorophenolindophenol (with D-glucose as cosubstrate, at pH 4.0 and 30°C) [Staudigl 2013]; 19.92 s-1 for ferrocenium ion (with D-glucose as cosubstrate, at pH 8.5 and 30°C) [Staudigl 2013]; 34.82 s-1 for 1,4-benzoquinone (with D-glucose as cosubstrate, at pH 4.0 and 30°C) [Staudigl 2013]
kcat/KM in Agaricus campestris: 0.1 mM-1 s-1 for lactose (with ferrocenium ion as cosubstrate, at pH 7.5 and 30°C) [Staudigl 2013]; 0.7 mM-1 s-1 for D-galactose (with ferrocenium ion as cosubstrate, at pH 7.5 and 30°C) [Staudigl 2013]; 0.7 mM-1 s-1 for L-arabinose (with ferrocenium ion as cosubstrate, at pH 7.5 and 30°C) [Staudigl 2013]; 1.5 mM-1 s-1 for D-xylose (with ferrocenium ion as cosubstrate, at pH 7.5 and 30°C) [Staudigl 2013]; 11.7 mM-1 s-1 for D-glucose (with ferrocenium ion as cosubstrate ,at pH 7.5 and 30°C) [Staudigl 2013]; 16.7 mM-1 s-1 for ferrocenium ion (with D-glucose as cosubstrate, at pH 8.5 and 30°C) [Staudigl 2013]; 96 mM-1 s-1 for 2,6-dichlorophenolindophenol (with D-glucose as cosubstrate, at pH 4.0 and 30°C) [Staudigl 2013]; 302.8 mM-1 s-1 for 1,4-benzoquinone (with D-glucose as cosubstrate, at pH 4.0 and 30°C) [Staudigl 2013]
Function in Agaricus campestris: evolution (production of PDH is limited to the family of Agaricaceae) [Peterbauer 2020]
Post-translational modification in Agaricus campestris: glycoprotein [Peterbauer 2009, Staudigl 2013]; glycoprotein (secretory glycosylated) [Peterbauer 2020]
Subunits in Agaricus campestris: monomer [Peterbauer 2009, Peterbauer 2020]; monomer (1 * 98000, SDS-PAGE) [Staudigl 2013]; monomer (1 * 61800, calculated from amino acid sequence) [Staudigl 2013]
Molecular weight in Agaricus campestris: 61800 Da [Staudigl 2013]; 98000 Da (1 * 98000, SDS-PAGE) [Staudigl 2013]
pH optimum in Agaricus campestris: 5 (using 1,4-benzoquinone as cosubstrate) [Staudigl 2013]; 8 (using ferrocenium ion as cosubstrate) [Staudigl 2013]
Cloning in Agaricus campestris: expressed in Pichia pastoris [Staudigl 2013]
Purification in Agaricus campestris: phenyl Sepharose column chromatography, phenyl source column chromatography, DEAE Sepharose chromatography and gel filtration [Staudigl 2013]
Application in Agaricus campestris: analysis (pyranose dehydrogenase is a promising candidate for enzymatic sensors of various sugars) [Peterbauer 2020]; biofuel production (pyranose dehydrogenase is a promising candidate for the anodic reaction in enzymatic biofuel cells powered by carbohydrate mixtures) [Peterbauer 2020]; synthesis (pyranose dehydrogenase is a promising candidate for the production of di- and tri-carbonyl sugar derivatives as chiral intermediates for the synthesis of rare sugars, novel drugs and fine chemicals) [Peterbauer 2020]
Names used in Agaricus campestris: pyranose dehydrogenase [Peterbauer 2009]; pyranose:acceptor oxidoreductase [Peterbauer 2009]; PDH [Staudigl 2013, Peterbauer 2020]

References:
[Volc 1997] Volc, J.; Kubátová, E.; Wood, D.; Daniel, G. Pyranose 2-dehydrogenase, a novel sugar oxidoreductase from the basidiomycete fungus Agaricus bisporus (1997), Arch. Microbiol., 167, 119-125.
[Volc 1998] Volc, J.; Sedmera, P.; Halada, P.; Pøikyrlová, V.; Daniel, G. C-2 and C-3 oxidation of D-Glc, and C-2 oxidation of D-Gal by pyranose dehydrogenase from Agaricus bisporus (1998), Carbohydr. Res., 310, 151-156.
[Volc 2000] Volc, J.; Sedmera, P.; Halada, P.; Pøikyrlová, V.; Haltrich, D. Double oxidation of D-xylose to D-glycero-pentos-2,3-diulose (2,3-diketo-D-xylose) by pyranose dehydrogenase from the mushroom Agaricus bisporus (2000), Carbohydr. Res., 329, 219-225.
[Volc 2001] Volc, J.; Kubátová, E.; Daniel, G.; Sedmera, P.; Haltrich, D. Screening of basidiomycete fungi for the quinone-dependent sugar C-2/C-3 oxidoreductase, pyranose dehydrogenase, and properties of the enzyme from Macrolepiota rhacodes (2001), Arch. Microbiol., 176, 178-186.
[Tasca 2007] Tasca, F.; Timur, S.; Ludwig, R.; Haltrich, D.; Volc, J.; Antiochia, R.; Gorton, L. Amperometric biosensors for detection of sugars based on the electrical wiring of different pyranose oxidases and pyranose dehydrogenases with osmium redox polymer on graphite electrodes (2007), Electroanalysis, 19, 294-302.
[Kujawa 2007] Kujawa, M.; Volc, J.; Halada, P.; Sedmera, P.; Divne, C.; Sygmund, C.; Leitner, C.; Peterbauer, C.; Haltrich, D. Properties of pyranose dehydrogenase purified from the litter-degrading fungus Agaricus xanthoderma (2007), FEBS J., 274, 879-894.
[Peterbauer 2009] Peterbauer, C.; Volc, J. Pyranose dehydrogenases: biochemical features and perspectives of technological applications (2009), Appl. Microbiol. Biotechnol., 146, 491-499.
[Peterbauer 2010] Peterbauer, C.; Volc, J. Pyranose dehydrogenases: Biochemical features and perspectives of technological applications (2010), Appl. Microbiol. Biotechnol., 85, 837-848.
[Staudigl 2013] Staudigl, P.; Krondorfer, I.; Haltrich, D.; Peterbauer, C.K. Pyranose dehydrogenase from Agaricus campestris and Agaricus xanthoderma: characterization and applications in carbohydrate conversions (2013), Biomolecules, 3, 535-552.
[Gonaus 2016] Gonaus, C.; Kittl, R.; Sygmund, C.; Haltrich, D.; Peterbauer, C. Transcription analysis of pyranose dehydrogenase from the basidiomycete Agaricus bisporus and characterization of the recombinantly expressed enzyme (2016), Protein Expr. Purif., 119, 36-44.
[Peterbauer 2020] Peterbauer, C.K. Pyranose dehydrogenases Rare enzymes for electrochemistry and biocatalysis (2020), Bioelectrochemistry, 132, 107399 .
[Karppi 2020] Karppi, J.; Zhao, H.; Chong, S.L.; Koistinen, A.E.; Tenkanen, M.; Master, E. Quantitative comparison of pyranose dehydrogenase action on diverse xylooligosaccharides (2020), Front. Chem., 8, 11 .